Salb-GEM: Butanoate metabolism
Organism: Streptomyces albus J1074
4 reactions and 8 genes.
The model file names no subsystems; reactions are grouped by the subsystem or pathway that their identifiers have in BiGG, VMH, KEGG or MetaCyc, so a group may be only a fragment of its pathway.

reaction | equation | compartment | EC | gene rule | PMID
BDH: (R)-3-Hydroxybutanoate:NAD+ oxidoreductase | (R)-3-Hydroxybutanoate + NAD+ <-> Acetoacetate + H+ + NADH | cytoplasm | 1.1.1.30 | XNR_0055 | -
HBCO_nadp: 3-hydroxybutyryl-CoA dehydrogenase | (S)-3-Hydroxybutanoyl-CoA + NADP+ <-> Acetoacetyl-CoA + H+ + NADPH | cytoplasm | 1.1.1.157 | XNR_0454 or XNR_1452 or XNR_5241 | -
HCO3E: HCO3 equilibration reaction | CO2 + H2O <-> H+ + Bicarbonate | cytoplasm | 4.2.1.1 | XNR_2509 or XNR_2719 or XNR_4786 | -
BTCOARx: butanal:NAD+ oxidoreductase (CoA-acylating) | CoA + NAD+ + Butanal <-> Butanoyl-CoA + H+ + NADH | cytoplasm | 1.2.1.10, 1.2.1.57, 1.2.1.87 | XNR_3458 | -

Genes: XNR_0055, XNR_0454, XNR_1452, XNR_5241, XNR_2509, XNR_2719, XNR_4786, XNR_3458